Heme A biosynthesis in Shewanella oneidensis (strain ATCC 700550 / JCM 31522 / CIP 106686 / LMG 19005 / NCIMB 14063 / MR-1)

Class: Porphyrin-containing compound metabolism

Sub-pathway: heme A from heme O
Step 1 of 1: Heme A synthase, gene ctaA (SO_4613), UniProt Q8E8P8, EC 1.17.99.9
  Fe(II)-heme o + 2 A + H2O => Fe(II)-heme a + 2 AH2 [RHEA:63388] PMID:37348627
  Cofactors: heme b
  Location: Cell inner membrane; Multi-pass membrane protein
  Evidence for the pathway: by similarity
